Çakir2004 - Central Carbon Metabolism of S.cerevisiae (BioModels MODEL1008240001): genome-scale metabolic model of Saccharomyces cerevisiae
Publication: PMID 15083505
This is an SBML version of the reaction network used in the article:
Metabolic pathway analysis of yeast strengthens the bridge between transcriptomics and metabolic networks
Tunahan Çakir, Betül Kirdar, Kutlu Ö. Ülgen. Biotechnol Bioeng 2004 86:251-60; PubmedID: 15083505 ; DOI: 10.1002/bit.20020
Central carbon metabolism of the yeast Saccharomyces cerevisiae was analyzed using metabolic pathway analysis tools. Elementary flux modes for three substrates (glucose, galactose, and ethanol) were determined using the catabolic reactions occurring in yeast. Resultant elementary modes were used for gene deletion phenotype analysis and for the analysis of robustness of the central metabolism and network functionality. Control-effective fluxes, determined by calculating the efficiency of each mode, were used for the prediction of transcript ratios of metabolic genes in different growth media (glucose-ethanol and galactose-ethanol). A high correlation was obtained between the theoretical and experimental expression levels of 38 genes when ethanol and glucose media were considered. Such analysis was shown to be a bridge between transcriptomics and fluxomics. Control-effective flux distribution was found to be promising in in silico predictions by incorporating functionality and regulation into the metabolic network structure.
Some typographical errors in the paper have been corrected:
Reaction (49) has substrate NADcyt (rather than NADmit)
Reaction (53) is missing products 90 NADPcyt
CO2 and O2 are also set as external metabolites

The model has 53 reactions, 50 metabolites and 78 genes. Metabolites by compartment: cell 50.

Subsystems (reactions, genes):
- Reactions with no subsystem: 53, 78

Biomass reaction biomass formation: 3 ACCOAmit + 24 ACCOAcyt + 11 AKG + 3 E4P + 6 P3G + GOH3P + 6 PEP + 18 PYR + 3 RIB5P + 25 GLUC6P + 10 OAC + 16 NADcyt + 6 NADmit + 90 NADPHcyt + 22 NADPHmit + 254 ATP => 10000 BIOM + 16 NADHcyt + 6 NADHmit + 22 NADPmit + 254 ADP + 90 NADPcyt